NIP7 (SGD:S000006132)
Organism: Saccharomyces cerevisiae S288C
Type: Gene Ontology causal activity model

Annotated activities:
- NIP7 has no recorded molecular function [no data found: GO_REF:0000015]
- NIP7 acts in maturation of LSU-rRNA from tricistronic rRNA transcript (SSU-rRNA, 5.8S rRNA, LSU-rRNA) [mutant phenotype: PMID 9271378]
- NIP7 acts in ribosomal large subunit biogenesis [mutant phenotype: PMID 9271378]
- NIP7 acts in assembly of large subunit precursor of preribosome [mutant phenotype: PMID 22735702]
Other statements:
- NIP7 (located in cytoplasm) [direct assay: PMID 9271378]
- NIP7 (located in nucleolus) [high throughput direct assay: PMID 14562095]
- NIP7 (located in nucleus) [direct assay: PMID 9271378]
- NIP7 (part of preribosome, large subunit precursor) [high throughput direct assay: PMID 17443350]